Organism: Dickeya chrysanthemi (strain Ech1591) (Dickeya zeae (strain Ech1591))

Sub-pathway: hydrogen sulfide from sulfite (NADPH route)
Step 1 of 1: Sulfite reductase [NADPH] hemoprotein beta-component, gene cysI (Dd1591_0828), UniProt C6CLS0, EC 1.8.1.2
  hydrogen sulfide + 3 NADP(+) + 3 H2O = sulfite + 3 NADPH + 4 H(+) [RHEA:13801]
  Cofactors: siroheme, [4Fe-4S] cluster
  Function: Component of the sulfite reductase complex that catalyzes the 6-electron reduction of sulfite to sulfide. This is one of several activities required for the biosynthesis of L-cysteine from sulfate.
  Evidence for the pathway: by sequence model

Pathway: hydrogen sulfide biosynthesis (sulfur metabolism) in Dickeya chrysanthemi (strain Ech1591) (Dickeya zeae (strain Ech1591)).
